Curated chemical-gene interactions, Comparative Toxicogenomics Database
Organism: Mus musculus

Interactions in context:
- 1-(3-((4-(2-fluorophenyl)piperazin-1-yl)methyl)-4-methoxyphenyl)-2,3,4,9-tetrahydro-1H-pyrido(3,4-b)indole-3-carboxylic acid inhibits the reaction [NOX1 protein promotes the reaction [the compound results in increased export of Calcium]] (PMID 24912985)
- NOX1 protein promotes the reaction [the compound results in increased export of Calcium] (PMID 24912985)
- pyridoxal phosphate-6-azophenyl-2',4'-disulfonic acid inhibits the reaction [NOX1 protein promotes the reaction [the compound results in increased export of Calcium]] (PMID 24912985)

Compound: glycylphenylalanine 2-naphthylamide (MeSH C041865)
